phosphatidylcholine biosynthesis III

Source: MetaCyc pathway diagram

Identifier: PWY4FS-3

Processes:
1. SAM + O-phosphoethanolamine => SAH + H+ + N-methylethanolamine phosphate
   catalysed by: phosphoethanolamine N-methyltransferase; P-EAMT
2. N-methylethanolamine phosphate + H+ + CTP => diphosphate + CDP-N-methylethanolamine
   catalysed by: N-methylphosphoethanolamine cytidylyltransferase
3. CDP-N-methylethanolamine + a 1,2-diacyl-sn-glycerol => H+ + CMP + a phosphatidyl-N-methylethanolamine
4. a phosphatidyl-N-methylethanolamine + SAM => a phosphatidyl-N-dimethylethanolamine + H+ + SAH
   catalysed by: phosphatidyl-N-methylethanolamine N-methyltransferase; phosphatidylethanolamine N-methyltransferase [endoplasmic reticulum membrane] (inhibited by SAH [endoplasmic reticulum membrane]); PLMT (needs or is activated by Ca2+, Mg2+) (inhibited by cholate, Triton X-100, SAH, p-chloromercuriphenylsulfonate, Hg2+, octyl β-D-glucopyranoside); phosphatidyl-N-dimethylethanolamine N-methyltransferase [multifunctional]
5. SAM + a phosphatidyl-N-dimethylethanolamine => SAH + a phosphatidylcholine + H+
   catalysed by: phosphatidylethanolamine N-methyltransferase [endoplasmic reticulum membrane] (inhibited by SAH [endoplasmic reticulum membrane]); phosphatidyl-N-dimethylethanolamine N-methyltransferase; PLMT; phosphatidyl-N-dimethylethanolamine N-methyltransferase [multifunctional]
